E3 ubiquitin ligase: HLTF (helicase like transcription factor)
Species: Homo sapiens
Database: UbiBrowser, known E3 ligase substrates
Description: E3 family: RING

Substrates (1):
- PCNA (proliferating cell nuclear antigen): HLTF and SHPRH are not essential for PCNA polyubiquitination, survival and somatic hypermutation: Existence of an alternative E3 ligase; PMID 21269891
